Type: protein
Organism: Homo sapiens

Targets:
[this protein] is a component of HNuRF (complex). PMID 14609955
[this protein] is a component of MBD2/NuRD complex (complex). PMID 27098840
[this protein] is a component of MBD3/NuRD complex (complex). PMID 27098840
[this protein] is a component of Polycomb repressive complex 2 (complex). PMID 23110252

Regulator: RBBP4
Identifier: Q09028
Protein name: Histone-binding protein RBBP4